LY2066948
Rattus norvegicus, Comparative Toxicogenomics Database, MeSH C504960

LY2066948 binds to protein:
- Esr1, Esr2 (PMID 16002528)
